Relations of Homo sapiens SUB1 in Comparative Toxicogenomics Database, through Pathway Commons
This database curates links between chemicals and genes. Its gene-to-gene pairs are inferred by rule, often only because both genes are linked to the same chemical, so the cited papers may not show a direct effect.

SUB1 has its expression controlled by INS [PMID 28628672].
SUB1 has its state changed by AQP7 [PMID 11972053, 32406909]; AQP9 [PMID 11972053, 19341753, 32406909]; AS3MT [PMID 28537708, 32406909]; CTSL [PMID 23968587, 32406909]; GSTO1 [PMID 16930657, 32406909]; PNP [PMID 12928150, 19248796, 32406909]; SLCO1B1 [PMID 16479312, 32406909].
SUB1 is affected by (-)-demecolcine [PMID 23649840]; 2,3,7,8-tetrachlorodibenzodioxine [PMID 21570461, 22574217]; 2-methylcholine [PMID 21179406]; 3-isobutyl-1-methyl-7H-xanthine [PMID 28628672]; 4,4'-sulfonyldiphenol [PMID 28628672, 34186270]; Arsenic Trioxide [PMID 20458559]; CD437 [PMID 12958071]; CGP 52608 [PMID 28238834]; Copper [PMID 20971185]; Delta(9)-tetrahydrocannabinol [PMID 18454173]; FR900359 [PMID 37730182]; Mercury [PMID 19937285]; aflatoxin M1 [PMID 30928695]; aristolochic acid A [PMID 33212167]; arsenite(3-) [PMID 32406909]; atrazine [PMID 22378314]; benzo[a]pyrene [PMID 26238291, 27901495]; benzo[a]pyrene diol epoxide I [PMID 26238291]; bisphenol A [PMID 29275510, 34186270, 34947998]; cadmium dichloride [PMID 24527689]; caffeine [PMID 35688186]; coumarin [PMID 35688186]; cyclosporin A [PMID 25562108, 27989131]; dexamethasone [PMID 28628672]; dicrotophos [PMID 28302478].
SUB1 is affected by diuron [PMID 35967413]; doxorubicin [PMID 29803840]; ethanol [PMID 28986285]; ethyl methanesulfonate [PMID 23649840]; formaldehyde [PMID 23649840]; geraniol [PMID 27683099]; indometacin [PMID 28628672]; ivermectin [PMID 32959892]; methyl methanesulfonate [PMID 23649840]; methylmercury chloride [PMID 28001369]; methylparaben [PMID 31745603]; mitomycin C [PMID 12760830]; paclitaxel [PMID 15907983]; quercetin [PMID 15309432]; ribonucleotide; sodium arsenite [PMID 28589171]; valproic acid [PMID 15901671, 23179753, 25979313]; vorinostat [PMID 27188386].
SUB1 is in a complex with G3BP1; RORA.